Riboflavin biosynthesis in Coxiella burnetii (strain CbuK_Q154) (Coxiella burnetii (strain Q154))

Class: Cofactor biosynthesis

Sub-pathway: riboflavin from 2-hydroxy-3-oxobutyl phosphate and 5-amino-6-(D-ribitylamino)uracil
Step 1 of 2: 6,7-dimethyl-8-ribityllumazine synthase, gene ribH (CbuK_1608), UniProt B6J943, EC 2.5.1.78
  (2S)-2-hydroxy-3-oxobutyl phosphate + 5-amino-6-(D-ribitylamino)uracil = 6,7-dimethyl-8-(1-D-ribityl)lumazine + phosphate + 2 H2O + H(+) [RHEA:26152]
  Evidence for the pathway: by sequence model
